2-chloro-5-hydroxyphenylglycine
Mus musculus, Comparative Toxicogenomics Database, MeSH C107349

Interactions in context:
- 2-chloro-5-hydroxyphenylglycine affects the reaction [[GOPC protein affects the susceptibility to Oxidopamine] which affects the phosphorylation of AKT1 protein] (PMID 33571554)
- 2-chloro-5-hydroxyphenylglycine affects the reaction [Oxidopamine affects the phosphorylation of AKT1 protein] (PMID 33571554)
- [2-chloro-5-hydroxyphenylglycine co-treated with Oxidopamine] results in decreased expression of BCL2 protein (PMID 33571554)
- 2-chloro-5-hydroxyphenylglycine affects the reaction [[GOPC protein affects the susceptibility to Oxidopamine] which affects the phosphorylation of MAPK1 protein] (PMID 33571554)
- 2-chloro-5-hydroxyphenylglycine affects the reaction [[GOPC protein affects the susceptibility to Oxidopamine] which affects the phosphorylation of MAPK3 protein] (PMID 33571554)
- 2-chloro-5-hydroxyphenylglycine affects the reaction [[GOPC protein affects the susceptibility to Oxidopamine] which affects the phosphorylation of MAPK8 protein] (PMID 33571554)
- 2-chloro-5-hydroxyphenylglycine affects the reaction [Oxidopamine affects the expression of GOPC protein] (PMID 33571554)
- GOPC protein affects the reaction [2-chloro-5-hydroxyphenylglycine affects the reaction [Oxidopamine results in increased cleavage of PARP1 protein]] (PMID 33571554)
- 2-chloro-5-hydroxyphenylglycine affects the reaction [Oxidopamine affects the phosphorylation of MAPK1 protein] (PMID 33571554)
- 2-chloro-5-hydroxyphenylglycine affects the reaction [Oxidopamine affects the phosphorylation of MAPK3 protein] (PMID 33571554)
- 2-chloro-5-hydroxyphenylglycine inhibits the reaction [Biological Products results in increased phosphorylation of MAPK8 protein] (PMID 29458170)
- 2-chloro-5-hydroxyphenylglycine promotes the reaction [Oxidopamine results in increased phosphorylation of MAPK8 protein] (PMID 33571554)
- 2-chloro-5-hydroxyphenylglycine inhibits the reaction [Biological Products results in increased phosphorylation of MAPK9 protein] (PMID 29458170)
- 2-chloro-5-hydroxyphenylglycine affects the reaction [Oxidopamine results in increased cleavage of PARP1 protein] (PMID 33571554)

Effects on cell and tissue processes:
- 2-chloro-5-hydroxyphenylglycine affects the reaction [Oxidopamine results in decreased apoptotic process], in Dopaminergic Neurons, Cell Line (PMID 33571554)
- 2-chloro-5-hydroxyphenylglycine affects the reaction [Oxidopamine results in decreased cellular metabolic process], in Dopaminergic Neurons, Cell Line (PMID 33571554)
- GOPC protein affects the reaction [2-chloro-5-hydroxyphenylglycine affects the reaction [Oxidopamine results in decreased cellular metabolic process]], in Dopaminergic Neurons, Cell Line (PMID 33571554)
- 2-chloro-5-hydroxyphenylglycine inhibits the reaction [Biological Products results in increased positive regulation of apoptotic process], in Liver, Hepatocytes, Cell Line (PMID 29458170)
- 2-chloro-5-hydroxyphenylglycine inhibits the reaction [Biological Products results in increased positive regulation of reactive oxygen species biosynthetic process], in Liver, Hepatocytes, Cell Line (PMID 29458170)
